Organism: Streptococcus pneumoniae serotype 19F (strain G54)

Sub-pathway: malonyl-CoA from acetyl-CoA
Step 1 of 1: Acetyl-coenzyme A carboxylase carboxyl transferase subunit alpha, gene accA (SPG_0393), UniProt B5E1P0, EC 2.1.3.15
  N(6)-carboxybiotinyl-L-lysyl-[protein] + acetyl-CoA = N(6)-biotinyl-L-lysyl-[protein] + malonyl-CoA [RHEA:54728]
  Location: Cytoplasm
  Evidence for the pathway: by sequence model

Pathway: malonyl-CoA biosynthesis (lipid metabolism) in Streptococcus pneumoniae serotype 19F (strain G54).
